Enzyme class EC 3.1.26.-: Hydrolases > Acting on ester bonds > Endoribonucleases producing 5'-phosphomonoesters

Members:

- EC 3.1.26.1: Physarum polycephalum ribonuclease. Endonucleolytic cleavage to 5'-phosphomonoester
- EC 3.1.26.2: ribonuclease alpha. Endonucleolytic cleavage to 5'-phosphomonoester
- EC 3.1.26.3: ribonuclease III. Endonucleolytic cleavage to 5'-phosphomonoester
- EC 3.1.26.4: ribonuclease H. Endonucleolytic cleavage to 5'-phosphomonoester
- EC 3.1.26.5: ribonuclease P. Endonucleolytic cleavage of RNA, removing 5'-extranucleotides from tRNA precursor
- EC 3.1.26.6: ribonuclease IV. Endonucleolytic cleavage of poly(A) to fragments terminated by 3'-hydroxy and 5'-phosphate groups
- EC 3.1.26.7: ribonuclease P4. Endonucleolytic cleavage of RNA, removing 3'-extranucleotides from tRNA precursor
- EC 3.1.26.8: ribonuclease M5. Endonucleolytic cleavage of RNA, removing 21 and 42 nucleotides, respectively, from the 5'- and 3'-termini of a 5S-rRNA precursor
- EC 3.1.26.9: ribonuclease [poly-(U)-specific]. Endonucleolytic cleavage of poly(U) to fragments terminated by 3'-hydroxy and 5'-phosphate groups
- EC 3.1.26.10: ribonuclease IX. Endonucleolytic cleavage of poly(U) or poly(C) to fragments terminated by 3'-hydroxy and 5'-phosphate groups
- EC 3.1.26.11: ribonuclease Z. Endonucleolytic cleavage of RNA, removing extra 3' nucleotides from tRNA precursor, generating 3' termini of tRNAs. A 3'-hydroxy group is left at the tRNA terminus and a 5'-phosphoryl group is left at the trailer molecule
- EC 3.1.26.12: ribonuclease E. Endonucleolytic cleavage of single-stranded RNA in A- and U-rich regions
- EC 3.1.26.13: retroviral ribonuclease H. Endohydrolysis of RNA in RNA/DNA hybrids. Three different cleavage modes: 1. sequence-specific internal cleavage of RNA. Human immunodeficiency virus type 1 and Moloney murine leukemia virus enzymes prefer to cleave the RNA strand one nucleotide away from the RNA-DNA junction. 2. RNA 5'-end directed cleavage 13-19 nucleotides from the RNA end. 3. DNA 3'-end directed cleavage 15-20 nucleotides away from the primer terminus
- EC 3.1.26.n1: Transferred entry: 3.1.26.12 (ribonuclease E)
- EC 3.1.26.n2: argonaute-2. Endonucleolytic cleavage to 5'-phosphomonoester
